# hsa-miR-345-3p

Organism: Homo sapiens
Source: miRTarBase
Content: experimentally tested microRNA to target interactions; genes are those of the organism named

Weak evidence from HITS-CLIP, PMID 19536157 (9):
HMGCLL1 IREB2 ZNF177 MON1B TOM1 EIF1AD C1D KIF6 GPAT4

Weak evidence from HITS-CLIP, PMID 23313552 (4):
OSCAR, PAK2, WAC, UQCR11

Weak evidence from HITS-CLIP, PMID 23706177 (1):
HRH4

Weak evidence from HITS-CLIP, PMID 23824327 (14):
BACE2, EIF4E, ENTHD1, FAM174B, FNBP1L, GJB7, HID1, MARCHF2, NEGR1, PANK1, POU3F3, SIX1, THAP1, TMEM59

Weak evidence from HITS-CLIP, PMID 24906430 (2):
- BHLHE40 (basic helix-loop-helix family member e40)
- LINS1 (lines homolog 1)

Weak evidence from HITS-CLIP, PMID 28735896 (2):
CPLANE2, TNPO3

Weak evidence from PAR-CLIP, PMID 20371350 (3):
CLDN12, PPP2CA, SLC35G1

Weak evidence from PAR-CLIP, PMID 21572407 (15):
- PPP1R37 (protein phosphatase 1 regulatory subunit 37)
- DYRK2 (dual specificity tyrosine phosphorylation regulated kinase 2)
- TP53RK (TP53 regulating kinase)
- MARCHF6 (membrane associated ring-CH-type finger 6)
- ANKRD33B (ankyrin repeat domain 33B)
- PCTP (phosphatidylcholine transfer protein)
- UBR7 (ubiquitin protein ligase E3 component n-recognin 7)
- SNX4 (sorting nexin 4)
- UBE2G1 (ubiquitin conjugating enzyme E2 G1)
- AFG2A (AAA ATPase AFG2A)
- YTHDF1 (YTH N6-methyladenosine RNA binding protein F1)
- DHX33 (DEAH-box helicase 33)
- ANAPC16 (anaphase promoting complex subunit 16)
- SLC67A2 (solute carrier family 67 member 2)
- NUP37 (nucleoporin 37)

Weak evidence from PAR-CLIP, PMID 22012620 (3):
HOXD1, LSAMP, FNBP1

Weak evidence from PAR-CLIP, PMID 22100165 (4):
SH3BP5L TMEM9B TRIM13 PDE7A

Weak evidence from PAR-CLIP, PMID 22291592 (1):
PLXDC1

Weak evidence from PAR-CLIP, PMID 23446348 (7):
- GOLGA8B (golgin A8 family member B)
- H2AC11 (H2A clustered histone 11)
- H4C8 (H4 clustered histone 8)
- NRBF2 (nuclear receptor binding factor 2)
- PDPK1 (3-phosphoinositide dependent protein kinase 1)
- TENT5A (terminal nucleotidyltransferase 5A)
- ZSWIM6 (zinc finger SWIM-type containing 6)

Weak evidence from PAR-CLIP, PMID 23592263 (6):
TOR2A, DLL4, EHD1, REST, SGPL1, GOLGA8A

Weak evidence from PAR-CLIP, PMID 24398324 (4):
NBPF11, SCARB2, SEMA4C, ZNF385A

Weak evidence from PAR-CLIP, PMID 26701625 (4):
- NF2 (NF2, moesin-ezrin-radixin like (MERLIN) tumor suppressor)
- SEMA4B (semaphorin 4B)
- CDK2 (cyclin dependent kinase 2)
- MKNK2 (MAPK interacting serine/threonine kinase 2)

Weak evidence from PAR-CLIP, PMID 27292025 (2):
- MSN (moesin)
- TACC2 (transforming acidic coiled-coil containing protein 2)
